MNXR204948: reaction in the MetaNetX namespace

Reaction: PMF [side 1] + Glutaminyl-Tyrosyl-Leucine [side 1] = PMF [side 2] + Glutaminyl-Tyrosyl-Leucine [side 2]
Mass and charge balanced. Transport between compartments.
Compounds:
- PMF (MNXM01; mnx:PMF), H, charge 1, SMILES [H+]
- Glutaminyl-Tyrosyl-Leucine (MNXM1560615; vmhM:glntyrleu), C20H30N4O6, charge 0, SMILES [H]/N=C(\O)CCC(N)C(O)=NC(CC1=CC=C(O)C=C1)C(O)=NC(CC(C)C)C(=O)O

The same reaction in each source database:
- VMH GLNTYRLEUt: h [extracellular] + Glutaminyl-Tyrosyl-Leucine [extracellular] => h [cytosol] + Glutaminyl-Tyrosyl-Leucine [cytosol]
